RHEA:35903: 1-hexadecanoyl-sn-glycero-3-phosphate + hexadecanoyl-CoA = 1,2-dihexadecanoyl-sn-glycero-3-phosphate + CoA

Left side:
- 1-hexadecanoyl-sn-glycero-3-phosphate [1-palmitoyl-sn-glycerol 3-phosphate(2−)]: CHEBI:57518; formula C19H37O7P, charge -2; SMILES CCCCCCCCCCCCCCCC(=O)OC[C@@H](O)COP(=O)([O-])[O-]
- hexadecanoyl-CoA [palmitoyl-CoA(4−)]: CHEBI:57379; formula C37H62N7O17P3S, charge -4; SMILES CCCCCCCCCCCCCCCC(=O)SCCNC(=O)CCNC(=O)[C@H](O)C(C)(C)COP(=O)([O-])OP(=O)([O-])OC[C@H]1O[C@@H](n2cnc3c(N)ncnc32)[C@H](O)[C@@H]1OP(=O)([O-])[O-]
Right side:
- 1,2-dihexadecanoyl-sn-glycero-3-phosphate [1,2-dihexadecanoyl-sn-glycerol-3-phosphate(2−)]: CHEBI:72859; formula C35H67O8P, charge -2; SMILES CCCCCCCCCCCCCCCC(=O)OC[C@H](COP(=O)([O-])[O-])OC(=O)CCCCCCCCCCCCCCC
- CoA [coenzyme A(4−)]: CHEBI:57287; formula C21H32N7O16P3S, charge -4; SMILES CC(C)(COP(=O)([O-])OP(=O)([O-])OC[C@H]1O[C@@H](n2cnc3c(N)ncnc32)[C@H](O)[C@@H]1OP(=O)([O-])[O-])[C@@H](O)C(=O)NCCC(=O)NCCS
Reaction SMILES (left to right): CCCCCCCCCCCCCCCC(=O)OC[C@@H](O)COP(=O)([O-])[O-].CCCCCCCCCCCCCCCC(=O)SCCNC(=O)CCNC(=O)[C@H](O)C(C)(C)COP(=O)([O-])OP(=O)([O-])OC[C@H]1O[C@@H](N2C=NC3=C2N=CN=C3N)[C@H](O)[C@@H]1OP(=O)([O-])[O-]>>CCCCCCCCCCCCCCCC(=O)OC[C@H](COP(=O)([O-])[O-])OC(=O)CCCCCCCCCCCCCCC.CC(C)(COP(=O)([O-])OP(=O)([O-])OC[C@H]1O[C@@H](N2C=NC3=C2N=CN=C3N)[C@H](O)[C@@H]1OP(=O)([O-])[O-])[C@@H](O)C(=O)NCCC(=O)NCCS
Status: approved, chemically balanced.
Gene Ontology function: GO:0003841 1-acylglycerol-3-phosphate O-acyltransferase activity
Specific form of: a 1-acyl-sn-glycero-3-phosphate + hexadecanoyl-CoA = 1-acyl-2-hexadecanoyl-sn-glycero-3-phosphate + CoA (RHEA:33315)

Enzymes curated in Swiss-Prot (2 proteins, 2 organisms):
- Homo sapiens (Human): AGPAT2, 1-acyl-sn-glycerol-3-phosphate acyltransferase beta (O15120; physiological direction left-to-right; experimental; PMID:9242711)
- Mus musculus (Mouse): Agpat2, 1-acyl-sn-glycerol-3-phosphate acyltransferase beta (Q8K3K7; physiological direction left-to-right; by similarity)

Literature: PMID:9242711
